acetyl-CoA:L-phenylalanine N-acetyltransferase
KEGG reaction R00693

[Equation]
Acetyl-CoA + L-Phenylalanine <=> CoA + N-Acetyl-L-phenylalanine

[Compounds]
- CoA (C00010, C21H36N7O16P3S)
- Acetyl-CoA (C00024, C23H38N7O17P3S)
- L-Phenylalanine (C00079, C9H11NO2)
- N-Acetyl-L-phenylalanine (C03519, C11H13NO3)

[Substrate-product pairs]
- CoA / Acetyl-CoA (RC00004)
- L-Phenylalanine / N-Acetyl-L-phenylalanine (RC00064)

[Pathways]
- Phenylalanine metabolism (map00360)
- Metabolic pathways (map01100)

[Enzymes]
- phenylalanine N-acetyltransferase (EC 2.3.1.53)

[Orthologs]
- L-phenylalanine/L-methionine N-acetyltransferase (aaaT, K03825): E. coli yhhY

[Cross-references]
- RHEA: 17804
